Hydrogen Sulfide
Homo sapiens, Comparative Toxicogenomics Database, MeSH D006862

Hydrogen Sulfide results in increased activity of protein:
- TRPA1 (PMID 18031925)

Interactions in context:
- [sodium bisulfide results in increased abundance of Hydrogen Sulfide] inhibits the reaction [beryllium sulfate results in increased expression of ACSL4 mRNA] (PMID 36843388)
- Hydrogen Sulfide promotes the reaction [AGT protein modified form results in increased chemical synthesis of Nitric Oxide] (PMID 29084084)
- [GYY 4137 results in increased abundance of Hydrogen Sulfide] inhibits the reaction [Hydrogen Peroxide results in increased cleavage of CASP3 protein] (PMID 26422756)
- CBS protein affects the secretion of Hydrogen Sulfide (PMID 33180827)
- CBS protein results in increased chemical synthesis of Hydrogen Sulfide (PMID 21951228)
- [CBS protein results in increased chemical synthesis of Hydrogen Sulfide] which results in decreased susceptibility to Methylmercury Compounds (PMID 21951228)
- Dexamethasone inhibits the reaction [[sodium bisulfide results in increased abundance of Hydrogen Sulfide] which results in decreased expression of CLDN5 protein] (PMID 28741371)
- [sodium bisulfide results in increased abundance of Hydrogen Sulfide] which results in decreased expression of CLDN5 protein (PMID 28741371)
- [CTH protein co-treated with Cysteine] results in increased chemical synthesis of Hydrogen Sulfide (PMID 18029544)
- N-acetylpropargylglycine inhibits the reaction [[CTH protein co-treated with Cysteine] results in increased chemical synthesis of Hydrogen Sulfide] (PMID 18029544)
- [sodium sulfide results in increased abundance of Hydrogen Sulfide] inhibits the reaction [beryllium sulfate results in decreased expression of FTH1 mRNA] (PMID 36843388)
- [sodium sulfide results in increased abundance of Hydrogen Sulfide] inhibits the reaction [beryllium sulfate results in decreased expression of FTH1 protein] (PMID 36843388)
- [sodium bisulfide results in increased abundance of Hydrogen Sulfide] inhibits the reaction [beryllium sulfate results in decreased expression of GPX4 mRNA] (PMID 36843388)
- [GYY 4137 results in increased abundance of Hydrogen Sulfide] inhibits the reaction [Hydrogen Peroxide results in decreased expression of IDH2 protein] (PMID 26422756)
- SIRT3 protein affects the reaction [[GYY 4137 results in increased abundance of Hydrogen Sulfide] inhibits the reaction [Hydrogen Peroxide results in decreased expression of IDH2 protein]] (PMID 26422756)
- [GYY 4137 results in increased abundance of Hydrogen Sulfide] inhibits the reaction [Hydrogen Peroxide results in decreased phosphorylation of MAPK1 protein] (PMID 26422756)
- [GYY 4137 results in increased abundance of Hydrogen Sulfide] inhibits the reaction [Hydrogen Peroxide results in decreased phosphorylation of MAPK3 protein] (PMID 26422756)
- [sodium sulfide results in increased abundance of Hydrogen Sulfide] inhibits the reaction [beryllium sulfate results in increased expression of NCOA4 mRNA] (PMID 36843388)
- [sodium sulfide results in increased abundance of Hydrogen Sulfide] inhibits the reaction [beryllium sulfate results in increased expression of NCOA4 protein] (PMID 36843388)
- [diallyl trisulfide results in increased abundance of Hydrogen Sulfide] which results in increased expression of POU5F1 mRNA (PMID 33180827)
- [sodium bisulfide results in increased abundance of Hydrogen Sulfide] which results in increased expression of POU5F1 mRNA (PMID 33180827)
- Hydrogen Sulfide inhibits the reaction [cobaltous chloride results in decreased expression of PTGS2] (PMID 24337227)
- [sodium bisulfide results in increased abundance of Hydrogen Sulfide] inhibits the reaction [beryllium sulfate results in increased expression of PTGS2 mRNA] (PMID 36843388)
- Curcumin inhibits the reaction [[GYY 4137 results in increased abundance of Hydrogen Sulfide] inhibits the reaction [Hydrogen Peroxide results in decreased expression of SIRT3 mRNA]] (PMID 26422756)
- [GYY 4137 results in increased abundance of Hydrogen Sulfide] inhibits the reaction [Hydrogen Peroxide results in decreased expression of SIRT3 mRNA] (PMID 26422756)
- [GYY 4137 results in increased abundance of Hydrogen Sulfide] inhibits the reaction [Hydrogen Peroxide results in decreased expression of SIRT3 protein] (PMID 26422756)
- SIRT3 protein affects the reaction [[GYY 4137 results in increased abundance of Hydrogen Sulfide] inhibits the reaction [Hydrogen Peroxide results in decreased expression of SOD2 protein]] (PMID 26422756)
- SR 11302 inhibits the reaction [[GYY 4137 results in increased abundance of Hydrogen Sulfide] inhibits the reaction [Hydrogen Peroxide results in decreased expression of SIRT3 mRNA]] (PMID 26422756)
- [sodium bisulfide results in increased abundance of Hydrogen Sulfide] inhibits the reaction [beryllium sulfate results in decreased expression of SLC7A11 mRNA] (PMID 36843388)
- [GYY 4137 results in increased abundance of Hydrogen Sulfide] inhibits the reaction [Hydrogen Peroxide results in decreased expression of SOD2 protein] (PMID 26422756)

Effects on cell and tissue processes:
- [diallyl trisulfide results in increased abundance of Hydrogen Sulfide] which results in increased alkaline phosphatase activity, in Dermis, Fibroblasts, Cells, Cultured, Spheroids, Cellular (PMID 33180827)
- [GYY 4137 results in increased abundance of Hydrogen Sulfide] inhibits the reaction [Hydrogen Peroxide results in increased apoptotic process], in Endothelial Cells, Cell Line (PMID 26422756)
- SIRT3 protein affects the reaction [[GYY 4137 results in increased abundance of Hydrogen Sulfide] inhibits the reaction [Hydrogen Peroxide results in increased apoptotic process]], in Endothelial Cells, Cell Line (PMID 26422756)
- [sodium bisulfide results in increased abundance of Hydrogen Sulfide] inhibits the reaction [[beryllium sulfate affects cellular iron ion homeostasis] which results in increased abundance of Iron], in Bronchi, Epithelial Cells, Cell Line, Transformed (PMID 36843388)
- [GYY 4137 results in increased abundance of Hydrogen Sulfide] inhibits the reaction [Hydrogen Peroxide results in decreased cellular metabolic process], in Endothelial Cells, Cell Line (PMID 26422756)
- [GYY 4137 results in increased abundance of Hydrogen Sulfide] inhibits the reaction [Hydrogen Peroxide affects cellular respiration], in Endothelial Cells, Cell Line, Mitochondria (PMID 26422756)
- [sodium bisulfide results in increased abundance of Hydrogen Sulfide] inhibits the reaction [[beryllium sulfate results in increased lipid oxidation] which results in increased abundance of Malondialdehyde], in Bronchi, Epithelial Cells, Cell Line, Transformed (PMID 36843388)
- [GYY 4137 results in increased abundance of Hydrogen Sulfide] inhibits the reaction [[Hydrogen Peroxide affects nitric oxide metabolic process] which results in decreased abundance of Nitric Oxide], in Endothelial Cells, Cell Line (PMID 26422756)
- Hydrogen Sulfide deficiency inhibits the reaction [CTH protein results in decreased positive regulation of cell population proliferation], in Melanocytes, Cell Line, Tumor (PMID 25205294)
- [GYY 4137 results in increased abundance of Hydrogen Sulfide] inhibits the reaction [[Hydrogen Peroxide affects reactive oxygen species metabolic process] which results in increased abundance of Reactive Oxygen Species], in Endothelial Cells, Cell Line (PMID 26422756)
- SIRT3 protein affects the reaction [[GYY 4137 results in increased abundance of Hydrogen Sulfide] inhibits the reaction [[Hydrogen Peroxide affects reactive oxygen species metabolic process] which results in increased abundance of Reactive Oxygen Species]], in Endothelial Cells, Cell Line (PMID 26422756)
- [sodium bisulfide results in increased abundance of Hydrogen Sulfide] affects the reaction [[beryllium sulfate affects reactive oxygen species metabolic process] which results in increased abundance of Reactive Oxygen Species], in Bronchi, Epithelial Cells, Cell Line, Transformed, Intracellular Space (PMID 36843388)
- [GYY 4137 results in increased abundance of Hydrogen Sulfide] inhibits the reaction [Hydrogen Peroxide affects regulation of mitochondrial membrane potential], in Endothelial Cells, Cell Line, Mitochondria (PMID 26422756)
- [GYY 4137 results in increased abundance of Hydrogen Sulfide] inhibits the reaction [Hydrogen Peroxide results in decreased superoxide dismutase activity], in Endothelial Cells, Cell Line (PMID 26422756)
